Relations of Homo sapiens MIR139 in Comparative Toxicogenomics Database, through Pathway Commons

MIR139 is affected by (-)-citrinin [PMID 30428381]; 17beta-estradiol [PMID 22113133]; doxorubicin [PMID 26842497]; ethanol [PMID 21878650]; etoposide [PMID 29397400]; folic acid [PMID 28752528]; lead nitrate [PMID 35738543]; manganese(II) chloride [PMID 28986288]; ochratoxin A [PMID 30428381]; paracetamol [PMID 29067470]; sodium arsenite [PMID 28972549]; sporidesmin A [PMID 28193462].